Lofepramine
KEGG drug group DG00932

## Class
* Neuropsychiatric agent
* DG01730  Non-selective monoamine reuptake inhibitor
* DG01728  Tricyclic antidepressant

## Members
* D08140  Lofepramine (INN)
* D01285  Lofepramine hydrochloride (JAN/USAN)

## Comment
* ATC code: N06AA07
